2-Hexaprenyl-6-hydroxyphenol (cpd03438) in ModelSEED biochemistry

formula C36H54O2, charge 0, mass 518.0; SMILES CC(C)=CCC/C(C)=C/CC/C(C)=C/CC/C(C)=C/CC/C(C)=C/CC/C(C)=C/Cc1cccc(O)c1O; InChIKey LXZAKEGPNJYZBT-LSRIWWPWSA-N

Synonyms: 3-(all-trans-hexaprenyl)benzene-1,2-diol; 3-Hexaprenylcatechol; 3-[(2E,6E,10E,14E,18E)-3,7,11,15,19,23-hexamethyltetracosa-2,6,10,14,18,22-hexaen-1-yl]benzene-1,2-diol

KEGG C05801; ChEBI 1107

Formed in:
- NADPH + O2 + H+ + 2-Hexaprenylphenol => H2O + NADP + 2-Hexaprenyl-6-hydroxyphenol (rxn03388, EC 1.14.13.-)
Consumed in:
- S-Adenosyl-L-methionine + 2-Hexaprenyl-6-hydroxyphenol <=> S-Adenosyl-homocysteine + H+ + 2-Hexaprenyl-6-methoxyphenol (rxn03389, EC 2.1.1.-)